Functional roles, each with the reactions it catalyses.

AA3-600 quinol oxidase subunit I
  0.5 O2 [inside] + 4 H+ [inside] + mql7 [inside] <=> H2O [inside] + 4 H+ [outside] + Menaquinone 7 [inside] (rxn10046)
AA3-600 quinol oxidase subunit II
  0.5 O2 [inside] + 4 H+ [inside] + mql7 [inside] <=> H2O [inside] + 4 H+ [outside] + Menaquinone 7 [inside] (rxn10046)
AA3-600 quinol oxidase subunit IIII
  0.5 O2 [inside] + 4 H+ [inside] + mql7 [inside] <=> H2O [inside] + 4 H+ [outside] + Menaquinone 7 [inside] (rxn10046)
AA3-600 quinol oxidase subunit IV
  0.5 O2 [inside] + 4 H+ [inside] + mql7 [inside] <=> H2O [inside] + 4 H+ [outside] + Menaquinone 7 [inside] (rxn10046)
Cytochrome O ubiquinol oxidase subunit I (EC 1.10.3.-)
  0.5 O2 [inside] + 2.5 H+ [inside] + Ubiquinol-8 [inside] => H2O [inside] + 2.5 H+ [outside] + Ubiquinone-8 [inside] (rxn10113)
  0.5 O2 [inside] + 2 H+ [inside] + Menaquinol 8 [inside] => H2O [inside] + 2 H+ [outside] + Menaquinone 8 [inside] (rxn10806)
Cytochrome O ubiquinol oxidase subunit II (EC 1.10.3.-)
  0.5 O2 [inside] + 2.5 H+ [inside] + Ubiquinol-8 [inside] => H2O [inside] + 2.5 H+ [outside] + Ubiquinone-8 [inside] (rxn10113)
  0.5 O2 [inside] + 2 H+ [inside] + Menaquinol 8 [inside] => H2O [inside] + 2 H+ [outside] + Menaquinone 8 [inside] (rxn10806)
Cytochrome O ubiquinol oxidase subunit III (EC 1.10.3.-)
  0.5 O2 [inside] + 2.5 H+ [inside] + Ubiquinol-8 [inside] => H2O [inside] + 2.5 H+ [outside] + Ubiquinone-8 [inside] (rxn10113)
  0.5 O2 [inside] + 2 H+ [inside] + Menaquinol 8 [inside] => H2O [inside] + 2 H+ [outside] + Menaquinone 8 [inside] (rxn10806)
Cytochrome O ubiquinol oxidase subunit IV (EC 1.10.3.-)
  0.5 O2 [inside] + 2.5 H+ [inside] + Ubiquinol-8 [inside] => H2O [inside] + 2.5 H+ [outside] + Ubiquinone-8 [inside] (rxn10113)
  0.5 O2 [inside] + 2 H+ [inside] + Menaquinol 8 [inside] => H2O [inside] + 2 H+ [outside] + Menaquinone 8 [inside] (rxn10806)
Cytochrome d ubiquinol oxidase subunit I (EC 1.10.3.-)
  0.5 O2 [inside] + 2.5 H+ [inside] + Ubiquinol-8 [inside] => H2O [inside] + 2.5 H+ [outside] + Ubiquinone-8 [inside] (rxn10113)
  2 H+ [inside] + H2 [inside] + Ubiquinone-8 [inside] => 2 H+ [outside] + Ubiquinol-8 [inside] (rxn10118)
  0.5 O2 [inside] + 2 H+ [inside] + Menaquinol 8 [inside] => H2O [inside] + 2 H+ [outside] + Menaquinone 8 [inside] (rxn10806)
Cytochrome d ubiquinol oxidase subunit II (EC 1.10.3.-)
  0.5 O2 [inside] + 2.5 H+ [inside] + Ubiquinol-8 [inside] => H2O [inside] + 2.5 H+ [outside] + Ubiquinone-8 [inside] (rxn10113)
  0.5 O2 [inside] + 2 H+ [inside] + Menaquinol 8 [inside] => H2O [inside] + 2 H+ [outside] + Menaquinone 8 [inside] (rxn10806)
Transport ATP-binding protein CydC
  0.5 O2 [inside] + 2.5 H+ [inside] + Ubiquinol-8 [inside] => H2O [inside] + 2.5 H+ [outside] + Ubiquinone-8 [inside] (rxn10113)
Transport ATP-binding protein CydD
  0.5 O2 [inside] + 2.5 H+ [inside] + Ubiquinol-8 [inside] => H2O [inside] + 2.5 H+ [outside] + Ubiquinone-8 [inside] (rxn10113)

These steps belong to the SEED subsystem Cytochrome c oxidases d@O copy.
Class: Respiration > Electron accepting reactions